Potassium Chloride
Simiiformes sp., Comparative Toxicogenomics Database, MeSH D011189

Effects on cell and tissue processes:
- Potassium Chloride results in increased vasoconstriction, in Veins (PMID 3656788)
